AG 1879
Oryctolagus cuniculus, Comparative Toxicogenomics Database, MeSH C412373

Interactions in context:
- AG 1879 inhibits the reaction [Oxygen deficiency results in increased expression of HIF1A protein] (PMID 15913578)
- AG 1879 inhibits the reaction [Oxygen deficiency results in increased expression of SERPINE1 mRNA] (PMID 15913578)
